Organism: Homo sapiens

Regulation collected from pathway and interaction resources:
Binding partners, no direction known: DLG1 [HINT, IntAct; PMID 24550280, 30126976]

Intercellular roles and location: intracellular, transmembrane, transmembrane predicted

Target: FAM163B
Identifier: P0C2L3
Protein name: Protein FAM163B